Pathway figure: Cross-Talks Among Bone Morphogenetic Protein (BMP) Signaling and Other Prominent Pathways Involved in Neural Differentiation
Paper: The Cross-Talks Among Bone Morphogenetic Protein (BMP) Signaling and Other Prominent Pathways Involved in Neural Differentiation. Asma Manzari-Tavakoli, et al. Front Mol Neurosci. 2022;15:827275. PMC8965007, F6
Automatic matches of the figure's words to Homo sapiens gene names (unchecked): APC, CTNNB1, SMAD1

Caption: The cross-talk between BMP and Wnt signaling pathways in neural differentiation. (1) Wnt signaling initiation results from the interaction of Wnt ligand with the N-terminal extra-cellular cysteine-rich domain of a Frizzled (Fz) family receptor that activates disheveled. (2) Activated disheveled changes the destructive protein complex containing axin, APC, GSK3, and CKIα, resulting in GSK3 suppression. (3) Normally, the destructive complex inhibits β-catenin via the degrading effects of GSK3. Wnt-induced alteration of this complex increases the stability of β-catenin. (4) Stabilized β-catenin is translocated into the nucleus and activates TCF/LEF transcription factors that regulate the expression of Wnt target genes such as neurogenin 1, Emx2, and Max2, which induce neural fate determination. (5) Probable mechanisms for synergistic effects of Wnt and BMP: (a) Wnt inhibits GSK3 phosphorylation effects on specific sites of Smad1 in the linker region that stabilizes Smad1 and enhances BMP signaling. (b) Smads can directly collaborate with the β-catenin/TCF/LEF transcription complex that synergistically regulates the transcription of target genes such as neurogenin 1, Emx2, and Max2. (6) In the absence of any ligands, Smad1 binds and inhibits disheveled-1. The presence of BMP2 increases phosphorylated Smad1, which increases the inhibitory interaction between disheveled-1 and Smad1 that finally suppresses Wnt signaling pathway.
